MNXR148810: cholate--CoA ligase

Reaction: 3alpha,7alpha,12alpha-trihydroxy-5beta-cholestan-26-oyl-CoA + diphosphate + AMP = ATP + CoA + (25R)-3alpha,7alpha,12alpha-trihydroxy-5beta-cholestan-26-oate
Mass and charge balanced.
Compounds:
- 3alpha,7alpha,12alpha-trihydroxy-5beta-cholestan-26-oyl-CoA (MNXM1103882; chebi:63001), C48H76N7O20P3S, charge -4, SMILES CC(CCC[C@@H](C)[C@H]1CC[C@H]2[C@@H]3[C@H](O)C[C@@H]4C[C@H](O)CC[C@]4(C)[C@H]3C[C@H](O)[C@]12C)C(=O)SCCNC(=O)CCNC(=O)[C@H](O)C(C)(C)COP(=O)([O-])OP(=O)([O-])OC[C@H]1O[C@@H](N2C=NC3=C2N=CN=C3N)[C@H](O)[C@@H]1OP(=O)([O-])[O-]
- diphosphate (MNXM11; chebi:33019), HO7P2, charge -3, SMILES [H]OP(=O)([O-])OP(=O)([O-])[O-]
- AMP (MNXM728294; chebi:456215), C10H12N5O7P, charge -2, SMILES NC1=NC=NC2=C1N=CN2[C@@H]1O[C@H](COP(=O)([O-])[O-])[C@@H](O)[C@H]1O
- ATP (MNXM3; chebi:30616), C10H12N5O13P3, charge -4, SMILES NC1=NC=NC2=C1N=CN2[C@@H]1O[C@H](COP(=O)([O-])OP(=O)([O-])OP(=O)([O-])[O-])[C@@H](O)[C@H]1O
- CoA (MNXM727276; chebi:57287), C21H32N7O16P3S, charge -4, SMILES CC(C)(COP(=O)([O-])OP(=O)([O-])OC[C@H]1O[C@@H](N2C=NC3=C2N=CN=C3N)[C@H](O)[C@@H]1OP(=O)([O-])[O-])[C@@H](O)C(=O)NCCC(=O)NCCS
- (25R)-3alpha,7alpha,12alpha-trihydroxy-5beta-cholestan-26-oate (MNXM730275; chebi:58734), C27H45O5, charge -1, SMILES C[C@H](CCC[C@@H](C)[C@H]1CC[C@H]2[C@@H]3[C@H](O)C[C@@H]4C[C@H](O)CC[C@]4(C)[C@H]3C[C@H](O)[C@]12C)C(=O)[O-]
EC numbers: 6.2.1.7 (cholate--CoA ligase)

The same reaction in each source database:
- SABIO-RK 4251: ATP + Coenzyme A + 3alpha,7alpha,12alpha-Trihydroxy-5beta-cholestanoate = Diphosphate + AMP + 3alpha,7alpha,12alpha-Trihydroxy-5beta-cholestanoyl-CoA
